folate transformations

Organism: Mycoplasma genitalium G37
Source: MgenCyc 16.0

Identifier: PWY_2201
Pathway class: Pathway
